Reaction: 4-Methylumbelliferyl-beta-D-galactoside + Sialyl-alpha-(2,3)-lactose <-> Lactose + Sialyl-4-methylumbelliferyl-beta-D-galactoside (SABIO-RK)
MetaNetX Reaction: MNXR131875

Trypanosoma congolense: exo-alpha-sialidase (EC 3.2.1.18), G0WJG4. Source: Biochemical characterization of trans-sialidase TS1 variants from Trypanosoma congolense (PMID 21801439).
  4-Methylumbelliferyl-beta-D-galactoside + Sialyl-alpha-(2,3)-lactose => Sialyl-4-methylumbelliferyl-beta-D-galactoside + Lactose; rate law Michaelis-Menten; recombinant; pH 7.4, 37 °C; concentration(Sialyl-alpha-(2,3)-lactose) 0.001 M, Vmax 1.283e-05 ± 5e-07 mol s^-1 g^-1, concentration(unknown compound) 0.001 mg/ml, Km(4-Methylumbelliferyl-beta-D-galactoside) 5.7e-05 ± 1.4e-05 M, concentration(4-Methylumbelliferyl-beta-D-galactoside) 0 to 0.005 M
Trypanosoma congolense: exo-alpha-sialidase (EC 3.2.1.18), G0WJG7. Source: Biochemical characterization of trans-sialidase TS1 variants from Trypanosoma congolense (PMID 21801439).
  4-Methylumbelliferyl-beta-D-galactoside + Sialyl-alpha-(2,3)-lactose => Sialyl-4-methylumbelliferyl-beta-D-galactoside + Lactose; rate law Michaelis-Menten; recombinant; pH 7.4, 37 °C; concentration(unknown compound) 0.001 mg/ml, concentration(Sialyl-alpha-(2,3)-lactose) 0.001 M, Km(4-Methylumbelliferyl-beta-D-galactoside) 7.4e-05 ± 1.7e-05 M, Vmax 1.2e-05 ± 5e-07 mol s^-1 g^-1, concentration(4-Methylumbelliferyl-beta-D-galactoside) 0 to 0.005 M